Vanillin: biotransformation pathway (enviPath, EAWAG-BBD)

Vanillin, a common flavoring agent, is produced from ground black vanilla bean pods. Vanillin can also be produced from the biodegradation of lignin, a paper manufacturing byproduct and also the second most abundant naturally-occuring biopolymer. Regarding vanilly-alcohol oxidase, Dr. Willem J.H. van Berkel (personal communication, 2001) states, "Vanillyl alcohol is not a growth substrate for the fungus. The enzyme is only induced by growth on veratryl alcohol, anisyl alcohol and 4-(methoxymethyl)phenol. We have found that the latter compound is the only inducer which is converted by the enzyme." Demethylation of 4-methoxybenzoate is also included in the pathway. 4-Methoxybenzoate monooxygenase O-demethylates 4-methoxybenzoate in the presence of molecular oxygen and of NAD(P)H as electron donor ([http://www.ncbi.nlm.nih.gov/pubmed/3226294|Bernhardt et al., 1988]). This EAWAG-BBD pathway is arbitrarily chosen as a "trunk" pathway, one which funnels the products of other pathways to intermediary metabolism.